# mifepristone
Type: synthetic organic, approved drug

Targets:
- Androgen receptor [AR] (antagonist; pKi 9.2; human; PMID 15293993)
- Glucocorticoid receptor [NR3C1] (antagonist, non-selective; pKd 9.4; human; PMID 8282004, 3560943)
- Pregnane X receptor [NR1I2] (agonist; pEC50 5.0; human; PMID 9727070)
- Progesterone receptor [PGR] (agonist, mixed; pKi 9.0; human; PMID 12781197)
- Progesterone receptor [PGR] (antagonist, mixed, selective; pKi 9.0; human; PMID 12781197)